SynGO synapse annotation of Terf2
GO-CAM causal activity model. Organism: Rattus norvegicus.
Rationale: Fig.4: TRF2-S colocalizes with presynaptic mRNA's and FMR1 in the neuronal soma. Fig.5: KD of TRF2-S decreases the axonal transport of mRNA's. According to the authors the (rather small) subset of mRNA species which transport is regulated by TERF2of includes Rab3a and Aplp1, proteins that are known to regulate the intracellular transport of synaptic vesicles. Fig.8: The KD of TRF2-S results in presynaptic defects in neurotransmitter release in hippocampal neurons. FMRP has a opposite role in this process. Conclusion: TERF2 seems to regulate the axonal transport of a subset of mRNA's to the presynapse in an apparent interplay with FMRP. It must be noted that TERF2 seems to have a regulatory role distant from the synapse itself.. Experimental description: - Dissociated cultures: "Timed pregnant female Sprague-Dawley rats were purchased from Charles River Laboratories and were used as source of embryos for primary neuronal culture. " - Species of the overexpressed protein is traced back to rat via PMID:21903926: "The rat TRF2-S gene was cloned by using a two-round touchdown PCR protocol."

Annotated activities:
1. activity of Terf2 [RNAi, cell-based assay, confocal microscopy, over expression analysis, patch-clamp recording: PMID 26586091]
   part of: axonal transport of messenger ribonucleoprotein complex (occurs in hippocampal formation) [PMID 26586091]

Gene products: Terf2